Relations of Homo sapiens CLDN1 in Comparative Toxicogenomics Database, through Pathway Commons
This database curates links between chemicals and genes. Its gene-to-gene pairs are inferred by rule, often only because both genes are linked to the same chemical, so the cited papers may not show a direct effect.

CLDN1 has its expression controlled by EGF [PMID 24758408]; ESR2 [PMID 20884965]; IL13; IL4; NAT10 [PMID 35877022]; NOG [PMID 27188386]; TGFB1 [PMID 30165855]; TNF; VDR [PMID 31472180].
CLDN1 is affected by 17beta-estradiol [PMID 19167446, 20660070, 24758408, 30165855, 31614463, 32145629 and 1 more]; 2,2',5,5'-tetrachlorobiphenyl [PMID 36804509]; 2,3,7,8-tetrachlorodibenzodioxine [PMID 19770486, 21215274, 21632981, 21724226, 24154488, 26290441 and 2 more]; 2-(2-amino-3-methoxyphenyl)chromen-4-one [PMID 31971835]; 2-palmitoylglycerol [PMID 37199045]; 4,4'-sulfonyldiphenol [PMID 34979203]; 4-phenylbutyric acid [PMID 14583596]; 6-chloro-2,3,4,9-tetrahydro-1H-carbazole-1-carboxamide [PMID 31472180]; 8-Br-cAMP [PMID 22079614]; Arsenic [PMID 32525701]; Arsenic Trioxide [PMID 26705709, 28115242]; BAY11-7085 [PMID 31971835]; CGP 52608 [PMID 28238834]; Copper [PMID 20971185, 24690739]; Didecyldimethylammonium [PMID 32763356]; Enterolactone [PMID 19167446]; N(alpha)-methyl-L-tryptophan [PMID 31054353]; N-acetyl-L-cysteine [PMID 28115242, 29235125, 32687961]; Resveratrol [PMID 17257620, 19167446]; S-(1,2-dichlorovinyl)-L-cysteine [PMID 35811015]; SB 203580 [PMID 34506768]; aflatoxin B1 [PMID 27153756]; alpha-D-fructofuranose-beta-D-fructofuranose 2',1:2,3'-dianhydride [PMID 16566947]; aristolochic acid A [PMID 33212167]; benzo[a]pyrene [PMID 20106945, 21632981, 27901495, 31255691, 35870112].
CLDN1 is affected by benzo[a]pyrene diol epoxide I [PMID 20382639]; beta-naphthoflavone [PMID 32151702]; bis(2-chloroethyl) sulfide [PMID 25102026]; bis(2-ethylhexyl) phthalate [PMID 31163220]; bisphenol A [PMID 29275510, 31394344, 33485121, 37691111, 37999554]; bisphenol F [PMID 34774955]; butan-1-ol [PMID 29432896]; cadmium dichloride [PMID 25851441]; calcitriol [PMID 16002434]; cannabidiol [PMID 32656944]; casticin [PMID 27862857]; chloropicrin [PMID 26352163]; chloroquine [PMID 25752684]; chlorothalonil [PMID 34549778]; cisplatin [PMID 27392435]; copper(II) sulfate [PMID 19549813]; coumestrol [PMID 19167446]; crocidolite asbestos [PMID 18687144, 25351596, 25757056]; cyclosporin A [PMID 19770486, 22416070, 27989131]; decabromodiphenyl ether [PMID 33675858]; decanoic acid [PMID 16566947]; deoxynivalenol [PMID 24568843, 28865950, 28935499, 32783910, 34506767, 35817260 and 3 more]; dexamethasone [PMID 32619553]; diallyl trisulfide [PMID 24084732, 34995734]; disulfiram [PMID 24690739].
CLDN1 is affected by dorsomorphin [PMID 27188386]; doxorubicin [PMID 16404146, 30031762]; entinostat [PMID 26272509]; ethanol [PMID 29432896]; fonofos [PMID 22847954]; genistein [PMID 18847459, 20884965]; hydrogen peroxide [PMID 18661270, 32949572]; hydroxychloroquine [PMID 25752684]; isobutanol [PMID 29432896]; isovitexin 8-C-beta-glucoside [PMID 30609689]; ivermectin [PMID 32959892]; leflunomide [PMID 28988120]; lipopolysaccharide [PMID 25613284, 34774955, 35811015]; lithocholic acid [PMID 31472180]; loxoprofen [PMID 34506768]; lucanthone [PMID 21148553]; luteolin [PMID 33675858]; megestrol acetate [PMID 22883527]; methotrexate [PMID 21678067]; methylmercury chloride [PMID 28001369]; mono(2-ethylhexyl) phthalate [PMID 36695872]; ochratoxin A [PMID 30763683]; ouabain [PMID 18247327]; panobinostat [PMID 26272509]; paracetamol [PMID 21420995, 29067470, 33387578].
CLDN1 is affected by paraquat [PMID 30698896, 36615853]; parathion [PMID 22847954]; patulin [PMID 19013514]; perfluorooctane-1-sulfonic acid [PMID 27153767]; perfluorooctanoic acid [PMID 27153767]; phenol [PMID 19679145]; phenylmercury acetate [PMID 26272509, 27188386]; potassium chromate [PMID 22714537]; progesterone [PMID 20660070]; quercetin [PMID 19297429, 21632981]; resorcinol [PMID 22623647]; rottlerin [PMID 19297429]; silicon dioxide [PMID 25351596, 25895662]; sodium arsenite [PMID 28336213, 28595984, 34032870, 37682722]; sunitinib [PMID 31533062]; terbufos [PMID 22847954]; triadimefon [PMID 19423681, 26705709]; trichostatin A [PMID 15901671, 24935251, 26705709]; trimellitic anhydride [PMID 34627954]; troglitazone [PMID 19140230]; valproic acid [PMID 15901671, 23179753, 24935251, 26272509, 27188386, 28001369]; vanadyl sulfate [PMID 16330358]; withaferin A [PMID 33665778]; zearalenone [PMID 28865950, 28935499, 32783910].
CLDN1 is in a complex with RORA.